Curated chemical-gene interactions, Comparative Toxicogenomics Database
Organism: organism not stated

The compound results in decreased activity of protein:
- CYP1A1, CYP1A2 (PMID 19563207)

The compound analog results in decreased activity of protein:
- HRH3 (PMID 19524437)

Interactions in context:
- CYP3A4 protein results in increased activity of the compound (PMID 16959878)

Compound: naphthalene (MeSH C031721)
